A drug group

[Class]
- Antibacterial
- DG01197  Tetracycline antibiotic

Name of this drug group: Eravacycline
KEGG drug group DG01199

[Members]
- D10369  Eravacycline (USAN/INN)
- D10421  Eravacycline dihydrochloride (USAN)  <US>

[Comment]
- ATC code: J01AA13
